HMG1 (SGD:S000004540)
Organism: Saccharomyces cerevisiae S288C
Type: Gene Ontology causal activity model

Annotated activities:
- HMG1 has hydroxymethylglutaryl-CoA reductase (NADPH) activity [genetic interaction: PMID 2828155]
- HMG1 acts in ergosterol biosynthetic process [mutant phenotype: PMID 9292983]
Other statements:
- HMG1 (located in endoplasmic reticulum membrane) [direct assay: PMID 8744950]
- HMG1 (located in nuclear envelope) [direct assay: PMID 8744950]
- HMG1 (located in nuclear periphery) [high throughput direct assay: PMID 22842922]
- hydroxymethylglutaryl-CoA reductase (NADPH) activity